Fe(III)hydoxamate, unloaded (cpd15461) in ModelSEED biochemistry

formula C3H6N3O6R3, charge 0, mass 269.0; SMILES *C(=O)NO.*C(=O)NO.*C(=O)NO

MetaCyc CPD0-2175; BiGG fe3hox_un

Formed in:
- FADH2 + 2 Fe(III)hydroxamate <=> FAD + 2 H+ + 2 Fe+2 + 2 Fe(III)hydoxamate, unloaded (rxn08485)
- FMNH2 + 2 Fe(III)hydroxamate <=> FMN + 2 H+ + 2 Fe+2 + 2 Fe(III)hydoxamate, unloaded (rxn08486)
- Reduced riboflavin + 2 Fe(III)hydroxamate <=> 2 H+ + Riboflavin + 2 Fe+2 + 2 Fe(III)hydoxamate, unloaded (rxn08487)
- H+ [outside] + Fe(III)hydoxamate, unloaded [inside] <=> H+ [inside] + Fe(III)hydoxamate, unloaded [outside] (rxn08489)
- H+ [outside] + Fe(III)hydoxamate, unloaded [outside] <=> H+ [inside] + Fe(III)hydoxamate, unloaded [third compartment] (rxn08490)
Consumed in:
- Fe+3 + Fe(III)hydoxamate, unloaded <=> Fe(III)hydroxamate (rxn08484)